superpathway of L-tyrosine biosynthesis (MetaCyc pathway)

15 reactions in ModelSEED biochemistry, ordered through shared intermediates.

1. 2-Oxoglutarate + L-Tyrosine <=> L-Glutamate + p-hydroxyphenylpyruvate
  L-tyrosine:2-oxoglutarate aminotransferase, rxn00527; EC 2.6.1.1, 2.6.1.5, 2.6.1.57, 2.6.1.9; dG'0 0.1 +/- 0.0 kcal/mol (openTECR)
2. NADPH + H+ => NADP + Shikimate
  unnamed reaction, rxn41056; EC 1.1.1.25
3. ATP + Shikimate <=> ADP + H+ + 3-phosphoshikimate
  ATP:shikimate 3-phosphotransferase, rxn01739; EC 2.7.1.71; dG'0 -7.7 +/- 0.7 kcal/mol (eQuilibrator)
4. Phosphoenolpyruvate + 3-phosphoshikimate <=> Phosphate + 5-O--1-Carboxyvinyl-3-phosphoshikimate
  Phosphoenolpyruvate:3-phosphoshikimate 5-O-(1-carboxyvinyl)-transferase, rxn02476; EC 2.5.1.19; dG'0 -3.2 +/- 0.6 kcal/mol (eQuilibrator)
5. 5-O--1-Carboxyvinyl-3-phosphoshikimate => Phosphate + Chorismate
  5-O-(1-Carboxyvinyl)-3-phosphoshikimate phosphate-lyase (chorismate-forming), rxn01255; EC 4.2.3.5
6. Chorismate => Prephenate
  Chorismate pyruvatemutase, rxn01256; EC 5.4.99.5
7. NAD + Prephenate => NADH + CO2 + p-hydroxyphenylpyruvate
  Prephenate:NAD+ oxidoreductase(decarboxylating), rxn01268; EC 1.3.1.12
8. Phosphate => Phosphoenolpyruvate + 3-phosphoshikimate
  unnamed reaction, rxn44480; EC 2.5.1.19
9. H2O + Phosphoenolpyruvate + D-Erythrose4-phosphate => Phosphate + DAHP
  Phosphoenolpyruvate:D-erythrose-4-phosphate C-(1-carboxyvinyl)transferase (phosphate hydrolysing, 2-carboxy-2-oxoethyl-forming), rxn01332; EC 2.5.1.54, 4.1.2.15; dG'0 -17.0 +/- 0.6 kcal/mol (eQuilibrator)
10. DAHP => Phosphate + 5-Dehydroquinate
  2-Dehydro-3-deoxy-D-arabino-heptonate 7-phosphate phosphate-lyase (cyclyzing), rxn02212; EC 4.2.3.4
11. 5-Dehydroquinate <=> H2O + 3-Dehydroshikimate
  3-Dehydroquinate hydro-lyase, rxn02213; EC 4.2.1.10; dG'0 -1.3 +/- 0.5 kcal/mol (openTECR)
12. NADP + Shikimate <=> NADPH + H+ + 3-Dehydroshikimate
  Shikimate:NADP+ 3-oxidoreductase, rxn01740; EC 1.1.1.25, 1.1.1.282; dG'0 1.4 +/- 0.5 kcal/mol (openTECR)
13. NAD + Shikimate <=> NADH + H+ + 3-Dehydroshikimate
  shikimate:NAD+ 3-oxidoreductase, rxn04662; EC 1.1.1.-, 1.1.1.282; dG'0 3.6 +/- 0.4 kcal/mol (eQuilibrator)
14. Shikimate + NAD-P-OR-NOP <=> H+ + 3-Dehydroshikimate + NADH-P-OR-NOP
  YdiB, rxn24538; EC 1.1.1.282
15. Shikimate + NAD-P-OR-NOP <=> H+ + NADH-P-OR-NOP
  unnamed reaction, rxn44286; EC 1.1.1.282

Classes: L-tyrosine Biosynthesis; Proteinogenic Amino Acid Biosynthesis; Amino Acid Biosynthesis

Contained in: superpathway of aromatic amino acid biosynthesis; superpathway of chorismate metabolism

Contains: 3-dehydroquinate biosynthesis I; 4-hydroxyphenylpyruvate biosynthesis; chorismate biosynthesis from 3-dehydroquinate; chorismate biosynthesis I; L-tyrosine biosynthesis I